MNXR176654: NADP-linked acetoacetyl CoA reductase

Reaction: 3-KETOACYL-COA + NADPH = D-3-HYDROXYACYL-COA + NADP(+)
Not balanced or not checked.
Compounds:
- 3-KETOACYL-COA (MNXM484281; seedM:cpd22026), C25H35N7O18P3S*, charge -4, SMILES [*]CC(=O)CC(=O)SCCNC(=O)CCNC(=O)[C@H](O)C(C)(C)COP(=O)([O-])OP(=O)([O-])OC[C@H]1O[C@@H](N2C=NC3=C(N)N=CN=C32)[C@H](O)[C@@H]1OP(=O)([O-])[O-]
- NADPH (MNXM738702; chebi:57783), C21H26N7O17P3, charge -4, SMILES NC(=O)C1=CN([C@@H]2O[C@H](COP(=O)([O-])OP(=O)([O-])OC[C@H]3O[C@@H](N4C=NC5=C4N=CN=C5N)[C@H](OP(=O)([O-])[O-])[C@@H]3O)[C@@H](O)[C@H]2O)C=CC1
- D-3-HYDROXYACYL-COA (MNXM507454; seedM:cpd26802), C25H37N7O18P3S*, charge -4, SMILES [*]C[C@@H](O)CC(=O)SCCNC(=O)CCNC(=O)[C@H](O)C(C)(C)COP(=O)([O-])OP(=O)([O-])OC[C@H]1O[C@@H](N2C=NC3=C(N)N=CN=C32)[C@H](O)[C@@H]1OP(=O)([O-])[O-]
- NADP(+) (MNXM5; chebi:58349), C21H25N7O17P3, charge -3, SMILES NC(=O)C1=CC=C[N+]([C@@H]2O[C@H](COP(=O)([O-])OP(=O)([O-])OC[C@H]3O[C@@H](N4C=NC5=C4N=CN=C5N)[C@H](OP(=O)([O-])[O-])[C@@H]3O)[C@@H](O)[C@H]2O)=C1
EC numbers: 1.1.1.36 (acetoacetyl-CoA reductase)

The same reaction in each source database:
- ModelSEED rxn23529 (NADP-linked acetoacetyl CoA reductase; NADPH:acetoacetyl-CoA reductase; RXN-13279.c; acetoacetyl coenzyme A reductase; acetoacetyl-CoA reductase; hydroxyacyl coenzyme-A dehydrogenase; short chain beta-ketoacetyl(acetoacetyl)-CoA reductase): NADP + D-3-HYDROXYACYL-COA = NADPH + H+ + 3-KETOACYL-COA
